Organism: Escherichia coli K-12 MG1655
Source: EcoCyc 27.1

Reaction steps:
1. a glycogen + n phosphate => a limit dextrin + n α-D-glucopyranose 1-phosphate (EC 2.4.1.1)
   enzyme: glycogen phosphorylase, encoded by glgP (b3428); cofactors: pyridoxal 5'-phosphate; activated by sodium sulfate, fluoride, AMP, PTSH-MONOMER (allosteric); inhibited by Cu2+, Hg2+, Ag2+, hydrogen cyanide, UDP-α-D-glucose (competitive), ADP-α-D-glucose (competitive), dTDP-α-D-glucose (competitive), persulfate, nitrate, iodide, Zn2+, p-chloromercuribenzoate, β-D-glucopyranose (competitive); Km α-D-glucopyranose 1-phosphate 1000 µM, phosphate 500 µM, α-D-glucopyranose 1-phosphate 25000 µM; evidence: experimental, PMID 4878695, 3047129, 16816199. Note: The reaction is reversible in vitro. 5'-AMP activates the enzyme in both the phosphorolysis and glycogen synthesis directions [PMID 4878695]. However, another study showed only a 10% increase in glycogen phosphorylase activity by addition of 5'-AMP [PMID 9334229], and when assayed in the glycogen breakdown direction, no regulatory effect by AMP, ADP-glucose, UDP-glucose, glucose, and hexose-phosphates was observed [PMID 16816199].
2. a limit dextrin + H2O => a debranched limit dextrin + maltotetraose (EC 3.2.1.196)
   enzyme: limit dextrin α-1,6-glucohydrolase, encoded by glgX (b3431); inhibited by p-chloromercuribenzoate, copper sulfate, Hg2+, iodoacetate; evidence: experimental, PMID 8576033, 779849, 15687211. Note: The enzyme was also shown to utilize branched β-cyclodextrins as substrate, producing linear maltodextrins [PMID 20187119].
3. maltotetraose + phosphate => maltotriose + α-D-glucopyranose 1-phosphate (EC 2.4.1.1)
   enzyme: maltodextrin phosphorylase, encoded by malP (b3417); evidence: experimental, PMID 16321936
4. a debranched limit dextrin + n phosphate => maltotriose + n α-D-glucopyranose 1-phosphate (EC 2.4.1.1)
   enzyme: maltodextrin phosphorylase, encoded by malP (b3417); cofactors: pyridoxal 5'-phosphate; inhibited by α-D-glucose 1-methylene-phosphonate (competitive); Km phosphate 800 µM, α-D-glucopyranose 1-phosphate 1000 µM, phosphate 500 µM; evidence: experimental, PMID 4897523, 4865311, 1827794, 7905479, 367781, 1980213, 20627237, 7159553, 10232933, 10677342. Note: The Km for maltoheptaose, measured in the phosphorylase reaction direction, is 0.5 mM [PMID 1980213].  The kinetic mechanism is rapid equilibrium random Bi-Bi [PMID 4897523].
   follows step 2
5. maltotriose + H2O => β-maltose + D-glucopyranose (EC 3.2.1.20)
   enzyme: maltotriose glucosidase, encoded by malZ (b0403); Km maltotriose 25000 µM; evidence: experimental, PMID 1918057
   follows step 3
6. maltotriose + β-maltose <=> maltotetraose + D-glucopyranose (EC 2.4.1.25)
   enzyme: amylomaltase, encoded by malQ (b3416); inhibited by phenyl-α-D-glucoside (competitive), phenyl-β-D-glucoside (competitive), Hg2+, Cu2+, Zn2+, β -methyl maltoside (competitive), methyl β-D-glucoside (competitive), Ni2+, D-glucopyranose, p-chloromercuribenzoate, methyl α-D-glucoside (competitive), methyl-D-glucoside (competitive), methyl-α -D-glucoside (competitive); evidence: experimental, PMID 13844669, 4927806
7. D-glucopyranose + ATP => D-glucopyranose 6-phosphate + ADP + H+ (EC 2.7.1.1, 2.7.1.2)
   enzyme: glucokinase, encoded by glk (b2388); inhibited by D-glucosamine, phosphoenolpyruvate (competitive), N-acetyl-β-D-glucosamine; Km ATP 3760 µM, D-glucopyranose 780 µM; evidence: experimental, PMID 9023215, 14103281, 1097393. Note: The enzyme has weak activity towards mannose and galactose and no activity towards fructose [PMID 9023215].  Phosphoenolpyruvate was shown to inhibit purified, recombinant glucokinase competitively with respect to ATP, with a Ki value of 0.1 mM [PMID 17307338].
8. α-D-glucopyranose 1-phosphate <=> D-glucopyranose 6-phosphate (EC 5.4.2.2)
   enzyme: phosphoglucomutase, encoded by pgm (b0688); cofactors: Mg2+; activated by L-cysteine, α-glucose 1,6-bisphosphate; inhibited by GTP (noncompetitive), coenzyme A (noncompetitive), dTDP (noncompetitive), α-glucose 1,6-bisphosphate (competitive), Cu+, Fe2+, p-chloromercuribenzoate, Be2+, acetyl-CoA (noncompetitive), α-D-glucopyranose 1-phosphate (competitive), Mn2+, Al3+; Km α-D-glucopyranose 1-phosphate 60 µM; evidence: experimental, PMID 14216423, 4563765. Note: The enzyme is dependent on the presence of α-D-glucose 1,6-bisphosphate for activity [PMID 14216423].
   follows step 4

Genes (7): glgP, glgX, malP, malZ, malQ, glk, pgm

This is the pathway glycogen degradation I

Identifier: GLYCOCAT-PWY
Synonyms: glycogen catabolism I
Pathway class: Glycan Pathways; Glycogen Degradation
Linked pathways: β-D-glucose 6-phosphate -> glycolysis I (from glucose 6-phosphate); D-glucopyranose 6-phosphate -> glycolysis I (from glucose 6-phosphate); α-D-glucopyranose -> glucose and glucose-1-phosphate degradation; β-maltose -> maltose ABC transporter
Key reactions: RXN0-5146
Evidence: experimental
References: PMID 16321936, 15687211, 16816199

Summary:
General Background

In many bacteria including Escherichia coli glycogen is the primary carbon and energy storage compound. Evidence suggests that it may play a role in the long-term survival of the cell. In E. coli glycogen is stored in granules in the cytosol [PMID 16816199]. It is biosynthesized in a highly regulated manner when carbon is plentiful, but other nutrients are limiting (see pathway glycogen biosynthesis I (from ADP-D-Glucose)). Glycogen is utilized when carbon sources become limiting. The regulation of endogenous glycogen metabolism in E. coli remains incompletely understood [PMID 17543954, 19702577, 20118147, 21029047] and has been the subject of metabolic modeling studies [PMID 21421758, 22750467].

E. coli genes glgP and glgX are involved in glycogen degradation, whereas glgA, glgB and glgC are involved in glycogen biosynthesis. Earlier studies suggested that the glg genes for glycogen metabolism are clustered into two tandemly arranged operons, glgBX and glgCAP. However, more recent transcription studies in E. coli K-12 demonstrated that genes glgBXCAP are transcribed in a single transcriptional unit under the control of promoter sequences upstream of glgB. In addition, a promoter within glgC controls the expression of glgA and glgP. These transcription units are part of both the RelA and PhoP-PhoQ regulons [PMID 21029047].

E. coli and Salmonella cannot grow on exogenous glycogen, starch, or pullulan), although they are able to grow on linear α-1,4-linked maltodextrins ranging in size from maltose to maltodextrins of up to about 20 glucose units in length (in Mayer and Boos, see below).

About This Pathway

The glgP and glgX genes are involved in the initial breakdown of glycogen. During endogenous glycogen degradation, the glycogen phosphorylase product of gene glgP shortens the glycogen chains sequentially from their nonreducing end to produce a limit dextrin (also called a glycogen phosphorylase limit dextrin). Overexpression of glgP can decrease glycogen to undetectable levels, and the lowering of glycogen levels directly correlates with increases in the expression of glycogen phosphorylase activity. The debranching enzyme product of glgX removes α-1,6-linked branches that are a maximum of four glucosyl residues in length to produce a debranched limit dextrin (also called a debranched glycogen phosphorylase limit dextrin). It is therefore likely that GlgX releases maltotetraose from glycogen and also plays an important role in the production of maltotriose, an endogenous inducer of the maltose system (see below) [PMID 16816199, 15687211]. 

Further breakdown of the maltodextrin intermediates, maltotetraose, maltotriose and maltose involves the products of the maltose utilization genes malP, malZ and malQ. These genes are part of the maltose/maltodextrin regulon controlled by MalT, a transcriptional activator that is activated by maltotriose [PMID 16321936, 16816199, 19028900]. 

Maltodextrin phosphorylase encoded by malP phosphorylytically cleaves glucosyl residues from the nonreducing end of maltodextrins producing α-D-glucose-1-phosphate and a shortened maltodextrin. Maltotetraose is the smallest substrate, therefore the ultimate product of MalP action on a maltodextrin is the inducer maltotriose [PMID 16816199, 16321936]. α-D-glucose 1-phosphate is converted to α-D-glucose-6-phosphate by phosphoglucomutase encoded by gene pgm. α-D-glucose-6-phosphate can spontaneously convert to its β epimer and enter central metabolism as shown in the pathway link. 

Maltodextrin glucosidase encoded by malZ can cleave α-D-glucose residues sequentially from the reducing end of maltodextrins, with the smallest substrate being maltotriose. In the case of maltotriose, the reaction products are α-D-glucose and maltose. The former compound is a source of glucose for the cell and can spontaneously epimerize to β-D-glucose (α-D-glucopyranose <=> β-D-glucopyranose) and enter central metabolism as shown in the pathway link. Although MalZ is a maltodextrin-specific enzyme, its exact role is unclear and it is not essential for maltose or maltodextrin utilization [PMID 16816199, 19028900].

Amylomaltase encoded by malQ is a 4-α-glucanotransferase that is essential for maltose degradation. MalQ mutants are unable to grow on maltose. Amylomaltase preferentially removes glucose from the reducing ends of maltose and small maltodextrins, transferring the enzyme-bound dextrinyl residue to the nonreducing ends of other maltodextrins, thereby forming longer maltodextrins (in [PMID 21421758]). In this process the number of glucosidic linkages remains constant. Therefore MalQ can both degrade and synthesize the inducer maltotriose, allowing induction when the bacteria are grown on maltodextrins [PMID 16816199]. The β-D-glucose formed is phosphorylated by glucokinase and the resulting β-D-glucose-6-phosphate enters glycolysis.

Reviews: Mayer, C. and W. Boos (2005) Hexose/Pentose and Hexitol/Pentitol Metabolism, Module 3.4.1 in, Preiss, J. (2009) Glycogen: Biosynthesis and Regulation, Module 4.7.4 in and [PMID 21808975, 11931562]
